Type: protein
Organism: Homo sapiens

Curated causal relations that act on it:
- Cullin 1-RBX1-Skp1 (complex: RBX1, SKP1, CUL1) destabilizes [this protein] by polyubiquitination.
  Evidence (PMID 31678254; Homo sapiens, HEK-293 cell): Here we report that [this protein], a poorly characterized F-box protein, is a novel substrate of SCF E3 ligase. Pharmaceutical or genetic inhibition of neddylation pathway that is required for the activation of SCF stabilizes [this protein] and prolongs its half-life. Meanwhile, [this protein] is subjected to ubiquitination and cullin1-based SCF complex promotes [this protein] degradation. CUL1, but not other cullin family members, promotes [this protein] degradation

Regulated entity: FBXO28
Identifier: Q9NVF7
Protein name: F-box only protein 28